MNXR105618: Y+LAT2 Utilized transport

Reaction: Na(+) (MNXM27) [side 1] + glycine (MNXM29) [side 1] + L-tryptophan (MNXM741553) [side 2] = Na(+) (MNXM27) [side 2] + glycine (MNXM29) [side 2] + L-tryptophan (MNXM741553) [side 1]
Mass and charge balanced. Transport between compartments.
Compounds:
- Na(+) (MNXM27; chebi:29101), Na, charge 1, SMILES [Na+]
- glycine (MNXM29; chebi:57305), C2H5NO2, charge 0, SMILES [NH3+]CC(=O)[O-]
- L-tryptophan (MNXM741553; chebi:57912), C11H12N2O2, charge 0, SMILES [NH3+][C@@H](CC1=CNC2=C1C=CC=C2)C(=O)[O-]

The same reaction in each source database:
- BiGG r1676 (Y+LAT2 Utilized transport): Glycine [cytosol] + Sodium [cytosol] + L-Tryptophan [extracellular] = L-Tryptophan [cytosol] + Glycine [extracellular] + Sodium [extracellular]
- VMH r1676: Sodium [extracellular] + Glycine [extracellular] + L-tryptophan [cytosol] => Sodium [cytosol] + Glycine [cytosol] + L-tryptophan [extracellular]
